ACSS1 (acyl-CoA synthetase short-chain family member 1)
Signalling relations curated in SPIKE. Organism: Homo sapiens.

- Upstream: MYC inhibits (-) ACSS1 by transcription regulation. MYC putative target genes [Zeller 2006, PMID 17093053]